Organism: Homo sapiens

Subunits:
Mothers against decapentaplegic homolog 3 (SMAD3, UniProt P84022). Receptor-regulated SMAD (R-SMAD) that is an intracellular signal transducer and transcriptional modulator activated by TGF-beta (transforming growth factor) and activin type 1 receptor kinases. Binds the TRE element in the promoter region of many genes that are regulated by TGF-beta and, on formation of the SMAD3/SMAD4 complex, activates transcription. Also can form a SMAD3/SMAD4/JUN/FOS complex at the AP-1/SMAD site to regulate TGF-beta-mediated transcription. Has an inhibitory effect on wound healing probably by modulating both growth and migration of primary keratinocytes and by altering the TGF-mediated chemotaxis of monocytes. This effect on wound healing appears to be hormone-sensitive. Regulator of chondrogenesis and osteogenesis and inhibits early healing of bone fractures. Positively regulates PDPK1 kinase activity by stimulating its dissociation from the 14-3-3 protein YWHAQ which acts as a negative regulator.
Mothers against decapentaplegic homolog 4 (SMAD4, UniProt Q13485). In muscle physiology, plays a central role in the balance between atrophy and hypertrophy. When recruited by MSTN, promotes atrophy response via phosphorylated SMAD2/4. MSTN decrease causes SMAD4 release and subsequent recruitment by the BMP pathway to promote hypertrophy via phosphorylated SMAD1/5/8. Acts synergistically with SMAD1 and YY1 in bone morphogenetic protein (BMP)-mediated cardiac-specific gene expression. Binds to SMAD binding elements (SBEs) (5'-GTCT/AGAC-3') within BMP response element (BMPRE) of cardiac activating regions (By similarity). Common SMAD (co-SMAD) is the coactivator and mediator of signal transduction by TGF-beta (transforming growth factor). Component of the heterotrimeric SMAD2/SMAD3-SMAD4 complex that forms in the nucleus and is required for the TGF-mediated signaling. Promotes binding of the SMAD2/SMAD4/FAST-1 complex to DNA and provides an activation function required for SMAD1 or SMAD2 to stimulate transcription. Component of the multimeric SMAD3/SMAD4/JUN/FOS complex which forms at the AP1 promoter site; required for synergistic transcriptional activity in response to TGF-beta. May act as a tumor suppressor. Positively regulates PDPK1 kinase activity by stimulating its dissociation from the 14-3-3 protein YWHAQ which acts as a negative regulator.
Transcription factor Sp1 (SP1, UniProt P08047). Transcription factor that can activate or repress transcription in response to physiological and pathological stimuli. Binds with high affinity to GC-rich motifs and regulates the expression of a large number of genes involved in a variety of processes such as cell growth, apoptosis, differentiation and immune responses. Highly regulated by post-translational modifications (phosphorylations, sumoylation, proteolytic cleavage, glycosylation and acetylation). Binds also the PDGFR- alpha G-box promoter. May have a role in modulating the cellular response to DNA damage. Implicated in chromatin remodeling. Plays a role in the recruitment of SMARCA4/BRG1 on the c-FOS promoter. Plays an essential role in the regulation of FE65 gene expression

Enzyme or complex: SMAD3-SMAD4-SP1 complex